MNXR111918: R08372

Reaction: an aldehyde + glycerol = a 1-(1-hydroxyalkyl)-sn-glycerol
Not balanced or not checked.
Compounds:
- an aldehyde (MNXM277; chebi:17478), CHO*, charge 0, SMILES [*]C=O
- glycerol (MNXM89612; chebi:17754), C3H8O3, charge 0, SMILES OCC(O)CO
- a 1-(1-hydroxyalkyl)-sn-glycerol (MNXM5414; chebi:73418), C4H9O4*, charge 0, SMILES [*]C(O)OC[C@@H](O)CO

The same reaction in each source database:
- KEGG R08372: 1-Hydroxyalkyl-sn-glycerol <=> Aldehyde + Glycerol
- Rhea 36259: a 1-(1-hydroxyalkyl)-sn-glycerol = an aldehyde + glycerol
- ModelSEED rxn11883 (R08372): 1-Hydroxyalkyl-sn-glycerol = Glycerol + RCHO
